C1-oxidation dependent synthesis of PHAs in serine-cycle methanotrophic bacteria
Expanding the range of polyhydroxyalkanoates synthesized by methanotrophic bacteria through the utilization of omega-hydroxyalkanoate co-substrates. Jaewook Myung, et al. AMB Express. 2017;7:118. PMC5459778, F6

C1-oxidation dependent synthesis of PHAs in serine-cycle methanotrophic bacteria. The bold arrow denotes an acyl-CoA pathway likely activated by ω-hydroxyalkanoate co-substrates

Text mining of the figure suggests these Homo sapiens genes: PRB1
